BioModels BIOMD0000000390: Arnold2011_Giersch1990_CalvinCycle

Organism: Viridiplantae
Publication: PMID 22001849
Annotated as: GO:0019253

This model is from the article:
A quantitative comparison of Calvin–Benson cycle models
Anne Arnold, Zoran Nikoloski Trends in Plant Science2011 Oct 14. 22001849,
Abstract:
The Calvin-Benson cycle (CBC) provides the precursors for biomass synthesis necessary for plant growth. The dynamic behavior and yield of the CBC depend on the environmental conditions and regulation of the cellular state. Accurate quantitative models hold the promise of identifying the key determinants of the tightly regulated CBC function and their effects on the responses in future climates. We provide an integrative analysis of the largest compendium of existing models for photosynthetic processes. Based on the proposed ranking, our framework facilitates the discovery of best-performing models with regard to metabolomics data and of candidates for metabolic engineering.

Compartments: chloroplast (size 1); cytosol (size 1)

Species
- RuBP: in chloroplast; initial 2; CHEBI:16710
- PGA: in chloroplast; initial 2.4; CHEBI:17050
- TP: in chloroplast; initial 0.5; PubChem 24794350
- Ru5P: in chloroplast; initial 0.0500747; CHEBI:17363
- Pi: in chloroplast; initial 5; CHEBI:43474
- ATP: in chloroplast; initial 0.68; CHEBI:15422
- ADP: in chloroplast; initial 0.82; CHEBI:16761
- RuBisCo: symbol E_RuBisCO; in chloroplast; initial 3.56; fixed; InterPro IPR020871
- totRuBP: in chloroplast; initial 3.68496; fixed
- TPc: in cytosol; initial 0.2; fixed; PubChem 24794350
- Pic: in cytosol; initial 1.4; fixed; CHEBI:43474

Reactions
1. RuBisCO: totRuBP + RuBP => 2 PGA
   modifier: RuBisCo (raises the rate)
   rate = chloroplast * function_5(k, E_RuBisCO, totRuBP, K)
   with k = 0.504, K = 0.04
2. PGA reduction: PGA + ATP <=> ADP + TP + Pi
   rate = chloroplast * function_6(Vm, PGA, ATP, ADP, TP, Pi, k, K1, K2)
   with Vm = 3.49, k = 14, K1 = 1, K2 = 1
3. TP reduction: 5 TP => 3 Ru5P + 2 Pi
   rate = chloroplast * function_7(Vm, TP, K)
   with Vm = 1.06, K = 0.4
4. RuBP regeneration: Ru5P + ATP => RuBP + ADP
   modifier: Pi (lowers the rate)
   rate = chloroplast * function_8(Vm, Ru5P, ATP, K1, K2, K3, Pi)
   with Vm = 4.81, K1 = 0.05, K2 = 0.5, K3 = 0.05
5. TP translocator: TP + Pic <=> TPc + Pi
   rate = function_9(TP, Pic, TPc, Pi, K2, K1, Vm)
   with K2 = 0.25, K1 = 0.08, Vm = 3.3
6. ATP synthesis: ADP + Pi => ATP
   rate = chloroplast * function_10(V6, ADP, Pi, K1, K2)
   with K1 = 0.08, K2 = 0.5

Rules and equations
- totRuBP = 1 / 2 * (P_0 - (PGA + TP + Ru5P + Pi + ATP))

Functions
- function_6(Vm, S1, S2, P1, P2, P3, k, K1, K2) = Vm * (S1 * S2 - P1 * P2 * P3 / k) / (K1 + S1 * S2 * K1 / K2 + P1 * P2 * P3 / k)
- function_5(k, E, S, K) = k / 2 * (E + S + K - sqrt((E + S + K)^2 - 4 * E * S))
- function_7(Vm, S, K) = Vm * S / (S + K)
- function_8(Vm, S1, S2, K1, K2, K3, R) = Vm * S1 * S2 / (K1 * K2 + K2 * S2 + S1 * S2 + K3 * R)
- function_10(Vm, s1, s2, K1, K2) = Vm * s1 * s2 / ((s1 + K1) * (s2 + K2))
- function_9(S1, S2, P1, P2, K2, K1, Vm) = Vm * (S1 * S2 - P1 * P2) / ((S1 + P1) * K2 + (S2 + P2) * K1 + K1 * K2 * (S1 / K1 + P2 / K2) * (S2 / K2 + P1 / K1))

Parameters
V6 = 5.88013; P_0 = 16